LiaR - Bacillales
Bacillales, RegPrecise 3

Biological process: Cell wall-active antibiotics stress response
Effector: LiaS, sensor histidine kinase (bacitracin, nisin, ramoplanin, vancomycin)
Regulator family: OmpR
Regulator type: Transcription factor
Regulation mode: activator
Genomes: Bacillus clausii KSM-K16 (5 genes); Oceanobacillus iheyensis HTE831 (5 genes); Bacillus subtilis subsp. subtilis str. 168 (6 genes); Bacillus cereus ATCC 14579 (5 genes); Geobacillus kaustophilus HTA426 (5 genes); Bacillus halodurans C-125 (6 genes); Bacillus licheniformis DSM 13 (6 genes); Bacillus pumilus SAFR-032 (6 genes); Paenibacillus sp. JDR-2 (3 genes); Bacillus amyloliquefaciens FZB42 (6 genes); Anoxybacillus flavithermus WK1 (5 genes)
Most common sites: CTCAGCCTCTAGTCGCAG, ATACACCTTAAGTCTTAG, ATACGACTCCGGTCTTAT, CTCGGTCTTAAGTCTGAG, ATACGCCTCGAGTCGTAG, CTCAGACTCAAGGCGGAG

Regulated gene orthologs, most conserved first:
- liaS (Two-component sensor histidine kinase sensing cell wall stress): 11 of 11 genomes (ABC3375, OB2823, BSU33090, BC1438, GK0433, BH1199, BLi03493, BPUM_2964, Pjdr2_4786, RBAM_030220, Aflv_0171)
- liaR (Two component transcriptional regulator, LuxR family): 11 of 11 genomes (ABC3374, OB2822, BSU33080, BC1439, GK0434, BH1200, BLi03492, BPUM_2963, Pjdr2_4785, RBAM_030210, Aflv_0172)
- liaI (Predicted membrane protein LiaI): 10 of 11 genomes (ABC3378, OB2826, BSU33130, BC1435, GK0430, BH1195, BLi03497, BPUM_2968, RBAM_030260, Aflv_0168)
- liaH (Protein LiaH, similar to phage shock protein A): 10 of 11 genomes (ABC3377, OB2825, BSU33120, BC1436, GK0431, BH1196, BLi03496, BPUM_2967, RBAM_030250, Aflv_0169)
- liaF (Inhibitor of LiaR-dependent gene expression LiaF): 10 of 11 genomes (ABC3376, OB2824, BSU33100, BC1437, GK0432, BH1198, BLi03494, BPUM_2965, RBAM_030230, Aflv_0170)
- liaG (Conserved membrane protein LiaG): 5 of 11 genomes (BSU33110, BH1197, BLi03495, BPUM_2966, RBAM_030240)
- liaIF (Predicted membrane protein LiaI / Inhibitor of LiaR-dependent gene expression LiaF): 1 of 11 genomes (Pjdr2_4787)
